A compound

[Properties]
* Formula: C25H29FO2Si
* Exact mass: 408.1921
* Mol weight: 408.5805

[Classification]
* Pesticides > Pesticides > Insecticides > Pyrethroid insecticides

The compound described above: Silafluofen
KEGG compound C18412

[Cross-references]
* CAS: 105024-66-6
* PubChem: 124489086
* ChEBI: 39393
